rpoB
Bacillus subtilis 168, DBTBS 4.1

Genes
Genes Synonyms Direction Genome position Function COG ID
rpoB
+ 121919..125500 COG0085K

Operon evidence: ND
Reference:

Promoters

Binding factor Regulation Location Absolute position Binding seq.(cis-element) Experimental evidence
SigA Promoter -41:+4 121665..121709 AAAGTTTGACTCGGTATTTTAACTATGTTAATATTGTAAAATGCC Boor KJ, et al. (1995): PE SDM

Terminator

No Data
